Reaction: L-Asparagine + O2 + 2-Oxoglutarate <-> CO2 + Succinate + (2S,3S)-3-Hydroxyasparagine (SABIO-RK)

Streptomyces coelicolor: L-asparagine hydroxylase (EC 1.14.11.39), asnO (Q9Z4Z5). Source: Mechanistic and structural basis of stereospecific Cbeta-hydroxylation in calcium-dependent antibiotic, a daptomycin-type lipopeptide (PMID 17373765).
  - L-Asparagine + O2 + 2-Oxoglutarate => CO2 + (2S,3S)-3-Hydroxyasparagine + Succinate; cofactor Fe2+; recombinant; pH 7.5, 25 °C; concentration(2-Oxoglutarate) 0.0005 M, concentration(L-Asparagine) 5e-05 to 0.0005 M, kcat 4.98 ± 0.32 s^-1, concentration(unknown compound) 5e-07 M, Km(L-Asparagine) 0.000479 ± 6.7e-05 M, kcat/Km(L-Asparagine) 1.033e+04 ± 2500 M^-1 s^-1, concentration(Fe2+) 0.0005 M